Organism: Homo sapiens

Regulation collected from pathway and interaction resources:
AR (Androgen receptor) regulates transcription of [this gene product] [HTRIdb; PMID 20610535]
FOXP3 (Forkhead box protein P3) regulates transcription of [this gene product] [HTRIdb; PMID 20554955]
hsa-miR-34a targets the mRNA of [this gene product] [miRTarBase; PMID 28399871]

Intercellular roles and location: intracellular

Target: IGF2BP3
Identifier: O00425
Protein name: Insulin-like growth factor 2 mRNA-binding protein 3